GID12 (SGD:S000002335)
GO-CAM causal activity model. Organism: Saccharomyces cerevisiae S288C.

Annotated activities:
- GID12 has no recorded molecular function [GO_REF:0000015]
- GID12 acts in actin cortical patch assembly [PMID 32064787]
Other statements:
- GID12 has no recorded location [GO_REF:0000015]